Caption: Effect on protein ubiquitination signaling pathway in plasma of total mRNAs obtained from δ-tocotrienol treatment of hepatitis C patients. The protein ubiquitination pathway was down-regulated by δ-tocotrienol treatment. It plays a major role in the degradation of regulatory proteins, including a variety of cellular processes, such as cell cycle, cell proliferation, DNA repair, apoptosis, transcription regulation, cell surface receptors, ion channel regulation and antigen presentation
Paper: δ-Tocotrienol feeding modulates gene expression of EIF2, mTOR, protein ubiquitination through multiple-signaling pathways in chronic hepatitis C patients. Asaf A. Qureshi, et al. Lipids Health Dis. 2018;17:167. PMC6054847, F4
Pathway figure: Protein ubiquitination signaling pathway in plasma of hepatitis C patients
